(S)-ethylmalonyl-CoA(5-) (Homo sapiens): relations recorded in HumanCyc
The pairs below are inferred automatically from reactions and complexes. Any citations are for those, not for the pair itself.

(S)-ethylmalonyl-CoA(5-) is used to produce butyryl-CoA(4-).